Fatty Acid (n-C5:0 ACP) (cpd17010) in ModelSEED biochemistry

formula C5H9OX, charge 0, mass 86.0

Formed in:
- 2 NADPH + 3 H+ + Propionyl-CoA + Malonyl-acyl-carrierprotein- <=> H2O + 2 NADP + CoA + CO2 + Fatty Acid (n-C5:0 ACP) (rxn13675)
Consumed in:
- 10 NADPH + 10 H+ + 5 Malonyl-acyl-carrierprotein- + Fatty Acid (n-C5:0 ACP) <=> 5 H2O + 10 NADP + 5 CO2 + 5 ACP + pentadecanoyl-ACP (n-C15:0ACP) (rxn13669, EC 2.3.1.41)
- 12 NADPH + 12 H+ + 6 Malonyl-acyl-carrierprotein- + Fatty Acid (n-C5:0 ACP) <=> 6 H2O + 12 NADP + 6 CO2 + 6 ACP + heptadecanoyl-ACP (n-C17:0ACP) (rxn13673, EC 2.3.1.41)